Bile Acid Indirect Signalling Pathway
Source: PathBank, through Pathway Commons. Organism: Homo sapiens.
Genes (7): FGF19, FGFR1, FGFR2, FGFR3, FGFR4, KLB, SLC10A2
Small molecules (1): cholic acid
The pairs below are inferred automatically from reactions and complexes. Any citations are for those, not for the pair itself.

Network:
- SLC10A2 controls transport of the chemical cholic acid.
- Found in complexes with one another: FGFR1, FGFR2, FGFR3, FGFR4, KLB [PMID 15689573, 17452648, 17627937, 22248288].
- FGF19 interacts with FGFR1 [PMID 19706524]; FGFR2, FGFR3, KLB; FGFR4 [PMID 10525310, 19706524].